A KEGG ortholog group

[Functional classification]
  KEGG Orthology (KO) > Brite Hierarchies > Protein families: genetic information processing > Ubiquitin system
  Ubiquitin system > Ubiquitin ligases (E3) > Single Ring-finger type E3 > TRIM/RBCC proteins

Name of this ortholog: tripartite motif-containing protein 45
KEGG ortholog K12021
Symbol: TRIM45

[Genes in model organisms]
  Homo sapiens (human): TRIM45
  Mus musculus (house mouse): Trim45
  Drosophila melanogaster (fruit fly): CG8419
  Rattus norvegicus (rat): Trim45
  Danio rerio (zebrafish): trim45

[References]
  Wang Y et al. TRIM45, a novel human RBCC/TRIM protein, inhibits transcriptional activities of ElK-1 and AP-1. Biochem Biophys Res Commun 323:9-16 (2004) doi:10.1016/j.bbrc.2004.08.048
